Organism: Mus musculus
Source: CellChatDB v2

Ligand -> receptor pairs (+ joins subunits):
1. Il34 -> Csf1r (secreted signaling; KEGG: mmu04060)
2. Csf1 -> Csf1r (secreted signaling; KEGG: mmu04060)

Ligand-side genes: Csf1 (Macrophage colony-stimulating factor 1); Il34 (Interleukin-34)
Receptor genes: Csf1r (Macrophage colony-stimulating factor 1 receptor)

Signalling family: CSF signalling